Regulon: YGR067C regulon
Species: Saccharomyces cerevisiae S288c
Database: YEASTRACT+
Systematic name: YGR067C
Product: uncharacterized protein
Targets: 183 genes: 0 with DNA binding evidence, 183 with expression evidence, 0 with both
Sign: positive means that the factor raises the gene's expression

Microarray analysis - wt vs TF mutant (indirect evidence; Reimand 2010, PMID 20385592). Strain S288c. Condition: YPD medium; mid-log phase. Genes negatively regulated (1):
BUD3

Microarray analysis - WT vs TF Deletion (indirect evidence; Reimand 2010, PMID 20385592). Strain BY4741; S288C; R1158. Condition: Standard YPD conditions Dataset ewxtracted from The Longhorn Array Database (LAD). Transcription factor gene deletion. Genes negatively regulated (32):
PHO5, FIG2, PTC1, PHM6, OMS1, HEM14, AIP5, ZRT1, RTF1, POX1, YGR026W, YGR151C, ATG32, YIL054W, YMR1, YJR142W, DBP7, PRP19, INA1, ARG80, AVO2, AAH1, AQR1, FPK1, YNR066C,
IZH4, MGM1, ECM23, CTF19, RRP12, FUI1, LOH1

Microarray analysis - WT vs TF Deletion (indirect evidence; Reimand 2010, PMID 20385592). Strain BY4741; S288C; R1158. Condition: Standard YPD conditions Dataset ewxtracted from The Longhorn Array Database (LAD). Transcription factor gene deletion. Genes positively regulated (150):
FES1, TPS1, OPY1, UMP1, GPX2, YPT10, TSC10, GLK1, ABP1, YCR099C, DTD1, MDH3, YET3, ARP2, YDL023C, GPD1, YDL012C, BMH2, KIN1, YDR209C, CPP2, YDR327W, PRB1, SMB1, EDC2,
YFL068W, MDJ1, WWM1, RPN11, ERJ5, CUP2, OCH1, PNC1, MCY1, PRE9, LSB1, YGR137W, PUP2, HUA1, PAU12, GOS1, AIM17, YSC84, CUP1-1, CUP1-2, CRP1, RPN10, YHR219W, AYR1, ERG20,
SNA3, ASF1, ADD66, MRP8, YKL091C, YNK1, YKL066W, YET1, PHD1, UGP1, ARC19, CAP1, MET14, ATG10, HSP104, COX12, MLO50, SIC1, HRT3, ICT1, YLR101C, YPS1, NCW2, YLR217W, YLR257W,
DCS1, YLR345W, ARC18, SEI1, PAU4, MRPL39, YPT7, ADI1, CCS1, LAF1, HFD1, GID8, MRPS8, GYL1, ROT1, SCJ1, ERG8, SCS7, YMR294W-A, GSR1, LIP1, PRE5, DIA1, YMR316C-A, RFA2,
ZIM17, BXI1, RFC3, PCL1, SLA2, YNL208W, RAS2, HHT2, SIS1, CIT1, ARC35, RSM19, ATG19, PRE6, OPI10, CMK2, YOL014W, STI1, PEP12, TMC1, HIS3, RCN2, WTM2, WTM1, TPO4,
MUM3, MBF1, FAA1, YOR331C, SNX3, SCP1, YOR385W, YRF1-7, SVS1, PRM4, YDC1, PHO85, SWI1, LSP1, GCV3, UIP3, KTD1, MST28, SHP1, RCR1, RFS1, MRX18, YBR071W, UBC4, PEP8
